Peptidoglycan synthase ftsI (ftsI, b0084, UniProt P0AD68); also called Penicillin-binding protein 3, PBP-3, Peptidoglycan glycosyltransferase 3

Organism: Escherichia coli K-12 MG1655
EC: 3.4.16.4
Location: Cell inner membrane; Single-pass membrane protein; Periplasmic side.
General function: Involved in penicillin binding
Specific function: Cell wall formation. Essential for the formation of a septum of the murein sacculus. Synthesis of cross-linked peptidoglycan from the lipid intermediates

Reactions
Undecaprenyl-diphospho-N-acetylmuramoyl-(N-acetylglucosamine)-L-alanyl-D-glutamyl-meso-2,6-diaminopimeloyl-D-alanyl-D-alanine + [GlcNAc-(1->4)-Mur2Ac(oyl-L-Ala-g-D-Glu-A2pm-D-Ala-D-Ala)]n-diphosphoundecaprenol <=> di-trans,poly-cis-Undecaprenyl diphosphate + [GlcNAc-(1->4)-Mur2Ac(oyl-L-Ala-g-D-Glu-A2pm-D-Ala-D-Ala)]n-diphosphoundecaprenol
a peptidoglycan dimer (meso-diaminopimelate containing) => D-Alanine + a peptidoglycan with D,D cross-links (meso-diaminopimelate containing)
a peptidoglycan dimer (meso-diaminopimelate containing) + Water => a peptidoglycan with D,D cross-links (meso-diaminopimelate containing) + Undecaprenyl diphosphate + D-Alanine
peptidoglycan D-alanyl-DAP crosslink + Water <=> peptidoglycan tetrapeptide, glycan chain 2 + peptidoglycan tetrapeptide, glycan chain 1
two linked disacharide pentapeptide murein units (uncrosslinked, middle of chain) => D-Alanine + two disacharide linked murein units, pentapeptide crosslinked tetrapeptide (A2pm->D-ala) (middle of chain)
three linked disacharide pentapeptide murein units (uncrosslinked, middle of chain) => 2 D-Alanine + three disacharide linked murein units (pentapeptide crosslinked tetrapeptide (A2pm->D-ala) tetrapeptide corsslinked tetrapeptide (A2pm->D-ala)) (middle of chain)
(GlcNAc-(1->4)-Mur2Ac(oyl-L-Ala-gamma-D-Glu-L-Lys-D-Ala-D-Ala))(n)-diphosphoundecaprenol + GlcNAc-(1->4)-Mur2Ac(oyl-L-Ala-gamma-D-Glu-L-Lys-D-Ala-D-Ala)-diphosphoundecaprenol => (GlcNAc-(1->4)-Mur2Ac(oyl-L-Ala-gamma-D-Glu-L-Lys-D-Ala-D-Ala))(n+1)-diphosphoundecaprenol + Undecaprenyl diphosphate

Metabolites
D-Alanine; GlcNAc-(1->4)-Mur2Ac(oyl-L-Ala-gamma-D-Glu-L-Lys-D-Ala-D-Ala)-diphosphoundecaprenol; Undecaprenyl diphosphate; Undecaprenyl-diphospho-N-acetylmuramoyl-(N-acetylglucosamine)-L-alanyl-D-glutamyl-meso-2,6-diaminopimeloyl-D-alanyl-D-alanine; Water

Gene Ontology
Function: binding; drug binding; penicillin binding
Process: cell wall biogenesis; cell wall organization or biogenesis; cellular cell wall organization or biogenesis; cellular component organization or biogenesis; peptidoglycan-based cell wall biogenesis

References
PMID 9278503, PMID 2677607, PMID 1332942, PMID 16738553, PMID 3911028, PMID 2198024, PMID 2681146, PMID 6350821, PMID 3049550, PMID 1447153, PMID 1630901